EC 5.1.1.4: proline racemase (BRENDA) (part 2 of 2)
Reaction: L-proline = D-proline

Caballero, Z.C.; Costa-Martins, A.G.; Ferreira, R.C.; P Alves, J.M.; Serrano, M.G.; Camargo, E.P.; Buck, G.A.; Minoprio, P.; G Teixeira, M.M. Phylogenetic and syntenic data support a single horizontal transference to a Trypanosoma ancestor of a prokaryotic proline racemase implicated in parasite evasion from host defences (2015), Parasit. Vectors, 8, 222 .
Organisms: no activity in Trypanosoma brucei, no activity in Trypanosoma congolense, Trypanosoma dionisii, Trypanosoma dionisii TCC211, Trypanosoma grayi, Trypanosoma grayi ANR4, Trypanosoma rangeli, Trypanosoma conorhini, Trypanosoma conorhini TCC025, Trypanosoma cruzi, Trypanosoma cruzi CL Brener, Trypanosoma cruzi marinkellei, Trypanosoma cruzi marinkellei TCC344, Trypanosoma erneyi, Trypanosoma erneyi TCC1946, Trypanosoma lewisi, Trypanosoma lewisi TCC034, Trypanosoma serpentis, Trypanosoma serpentis TCC1052, Trypanosoma sp., Trypanosoma sp. TCC1825 / RCF-2014, Trypanosoma sp. TCC339, Trypanosoma sp. TCC878, Trypanosoma sp. TCC878 RCF-2014, Trypanosoma vivax, Trypanosoma vivax Y486
Protein: A0A0F6YF18 [Trypanosoma conorhini, Trypanosoma conorhini TCC025]; PA45-A (Q4DA80), PA45-B (Q868H8) (PA45-A (Q4DA80): proline racemase A; PA45-B (Q868H8): proline racemase B) [Trypanosoma cruzi, Trypanosoma cruzi CL Brener]; A0A0F6VXD6 [Trypanosoma cruzi marinkellei, Trypanosoma cruzi marinkellei TCC344]; A0A0F6VXE2 [Trypanosoma erneyi, Trypanosoma erneyi TCC1946]; A0A0F6VXM2 [Trypanosoma lewisi, Trypanosoma lewisi TCC034]; A0A0F6SCP6 [Trypanosoma serpentis, Trypanosoma serpentis TCC1052]; A0A0F6VXD9 [Trypanosoma sp., Trypanosoma sp. TCC1825 / RCF-2014]; A0A0F6YER1 [Trypanosoma sp. TCC339]; A0A0F6VXE6 [Trypanosoma sp. TCC878, Trypanosoma sp. TCC878 RCF-2014]; PRAC1 (B8LFE4) [Trypanosoma vivax, Trypanosoma vivax Y486]
Function: evolution (phylogenetic and syntenic data support a single horizontal transfer to a Trypanosoma ancestor of a prokaryotic proline racemase implicated in parasite evasion from host defences. TryPRAC homologues as single copy genes per haploid genome in 12 of 15 Trypanosoma species, including Trypanosoma cruzi and Trypanosoma cruzi marinkellei, Trypanosoma dionisii, Trypanosoma erneyi, Trypanosoma rangeli, Trypanosoma conorhini and Trypanosoma lewisi, all parasites of mammals. Polymorphisms in TcPRAC genes match Trypanosoma cruzi genotypes: TcI-TcIV and Tcbat have unique genes, while the hybrids TcV and TcVI contain TcPRACA and TcPRACB from parental TcII and TcIII, respectively. PRAC homologues are identified in trypanosomes from anurans, snakes, crocodiles, lizards, and birds. Most trypanosomes have intact PRAC genes. Trypanosoma rangeli possesses only pseudogenes, maybe in the process of being lost. Trypanosoma brucei, Trypanosoma congolense and their allied species, except the more distantly related Trypanosoma vivax, have completely lost PRAC genes. The genealogy of TryPRAC homologs supports an evolutionary history congruent with the Trypanosoma phylogeny) [Trypanosoma vivax]; evolution (phylogenetic and syntenic data support a single horizontal transference to a Trypanosoma ancestor of a prokaryotic proline racemase implicated in parasite evasion from host defences. TryPRAC homologues as single copy genes per haploid genome in 12 of 15 Trypanosoma species, including Trypanosoma cruzi and Trypanosoma cruzi marinkellei, Trypanosoma dionisii, Trypanosoma erneyi, Trypanosoma rangeli, Trypanosoma conorhini and Trypanosoma lewisi, all parasites of mammals. Polymorphisms in TcPRAC genes match Trypanosoma cruzi genotypes: TcI-TcIV and Tcbat have unique genes, while the hybrids TcV and TcVI contain TcPRACA and TcPRACB from parental TcII and TcIII, respectively. PRAC homologues are identified in trypanosomes from anurans, snakes, crocodiles, lizards, and birds. Most trypanosomes have intact PRAC genes. Trypanosoma rangeli possesses only pseudogenes, maybe in the process of being lost. Trypanosoma brucei, Trypanosoma congolense and their allied species, except the more distantly related Trypanosoma vivax, have completely lost PRAC genes. The genealogy of TryPRAC homologs supports an evolutionary history congruent with the Trypanosoma phylogeny) [Trypanosoma dionisii, Trypanosoma cruzi, Trypanosoma rangeli, Trypanosoma lewisi, Trypanosoma conorhini, Trypanosoma serpentis, Trypanosoma sp. TCC339, Trypanosoma sp., Trypanosoma sp. TCC878, Trypanosoma cruzi marinkellei, Trypanosoma erneyi, Trypanosoma grayi]
Cloning: DNA and amino acid sequence determination and analysis, sequence comparisons and phylogenetic analysis, genotyping and genetic organization, detailed overview [Trypanosoma dionisii, Trypanosoma cruzi, Trypanosoma vivax, Trypanosoma lewisi, Trypanosoma conorhini, Trypanosoma serpentis, Trypanosoma sp. TCC339, Trypanosoma sp., Trypanosoma sp. TCC878, Trypanosoma cruzi marinkellei, Trypanosoma erneyi, Trypanosoma grayi]; DNA and amino acid sequence determination and analysis, sequence comparisons and sequence comparisons and phylogenetic analysis, genotyping and genetic organization, detailed overview [Trypanosoma rangeli]
Names used: PA45-A [Trypanosoma cruzi]; PA45-B [Trypanosoma cruzi]; PRAC [Trypanosoma dionisii, Trypanosoma cruzi, Trypanosoma rangeli, Trypanosoma vivax, Trypanosoma lewisi, Trypanosoma conorhini, Trypanosoma serpentis, Trypanosoma sp. TCC339, Trypanosoma sp., Trypanosoma sp. TCC878, Trypanosoma cruzi marinkellei, Trypanosoma erneyi, Trypanosoma grayi]; PRAC1 [Trypanosoma vivax]; proline racemase A [Trypanosoma cruzi]; proline racemase B [Trypanosoma cruzi]; TcPRAC [Trypanosoma cruzi]; Tgr.146.1080 (locus name) [Trypanosoma grayi]; TryPRAC [Trypanosoma dionisii, Trypanosoma cruzi, Trypanosoma rangeli, Trypanosoma vivax, Trypanosoma lewisi, Trypanosoma conorhini, Trypanosoma serpentis, Trypanosoma sp. TCC339, Trypanosoma sp., Trypanosoma sp. TCC878, Trypanosoma cruzi marinkellei, Trypanosoma erneyi, Trypanosoma grayi]; TvPRAC [Trypanosoma vivax]

Fikru, R.; Hagos, A.; Roge, S.; Reyna-Bello, A.; Gonzatti, M.I.; Merga, B.; Goddeeris, B.M.; Buescher, P. A proline racemase based PCR for identification of Trypanosoma vivax in cattle blood (2014), PLoS ONE, 9, e84819 .
Organisms: Trypanosoma vivax, Trypanosoma vivax ILRAD 1392
Protein: PRAC1 (B8LFE4) [Trypanosoma vivax, Trypanosoma vivax ILRAD 1392]
Variants: development of a Trypanosoma vivax specific PCR detection method based on the Trypanosoma vivax proline racemase (TvPRAC) gene. Forward and reverse primers are designed that bind at 764-783 bp and 983-1002 bp of the gene. To assess its specificity, TvPRAC PCR is conducted on DNA extracted from different haemotropic pathogens.Analysis of the analytical sensitivity of the different PCR methods, method evaluation, overview. Usage of Trypanosoma vivax isolates from bovine specimens from Nigeria, Ethiopia and Venezuela [Trypanosoma vivax]
Application: medicine (proline racemase based PCR can be used, preferably in combination with ITS-1 PCR, as a speciesspecific diagnostic test for Trypanosoma vivax infections worldwide) [Trypanosoma vivax]